# Eloralintide (USAN)
KEGG drug D12886

[Properties]
* Formula: C201H319N49O65S2
* Exact mass: 4523.2604
* Mol weight: 4526.1029
* Type: Peptide
* Sequence: XCNTATCATG XLAEFLVRSS NNFGPKLPPT EVGSNTY

[Efficacy]
* Antiobesity

[Comment]
* Weight loss and glycemic control
* Amylin derivative

[Cross-references]
* CAS: 2883634-40-8
